Cleft palate, psychomotor retardation, and distinctive facial features
KEGG disease H02381
Category: Congenital malformation

Cleft palate, psychomotor retardation, and distinctive facial features (CPRF) is a new genetic disorder that phenotypically resembles the Kabuki syndrome but with distinctive facial features, skeletal anomalies, and cognitive impairment. It has been reported that de novo mutations in KDM1A cause this disease. KDM1A is a histone demethylase that has been shown to play diverse and key roles in regulating gene expression during development.

Genes:
* KDM1A (lysine demethylase 1A)

Classification:
* Human diseases in ICD-11 classification > 20 Developmental anomalies > Multiple developmental anomalies or syndromes > LD2F  Syndromes with multiple structural anomalies, without predominant body system involvement

Cross-references:
* ICD-11: LD2F.1Y
* ICD-10: Q89.8
* OMIM: 616728

References:
* Chong JX et al. Gene discovery for Mendelian conditions via social networking: de novo variants in KDM1A cause developmental delay and distinctive facial features. Genet Med 18:788-95 (2016) doi:10.1038/gim.2015.161
* Pilotto S et al. LSD1/KDM1A mutations associated to a newly described form of intellectual disability impair demethylase activity and binding to transcription factors. Hum Mol Genet 25:2578-2587 (2016) doi:10.1093/hmg/ddw120
* Tunovic S et al. De novo ANKRD11 and KDM1A gene mutations in a male with features of KBG syndrome and Kabuki syndrome. Am J Med Genet A 164A:1744-9 (2014) doi:10.1002/ajmg.a.36450
